CellML model, repository opencor/speed-comparison: luo_rudy_1991

Publication: PMID 1709839

Added a repeating stimulus protocol using the stimulus duration (2ms) and amplitude (-25.5 microA_per_cm2) used for the original single stimulus.
Added a repeating stimulus protocol using the stimulus duration (2ms) and amplitude (-25.5 microA_per_cm2) used for the original single stimulus.
This is the CellML description of Luo and Rudy's mathematical model of the membrane action potential of the mammalian ventricular cell. It describes six ionic currents and it is a development of the Beeler-Reuter 1977 mammalian ventricular model, using Hodgkin-Huxley type equations.
Ventricular Myocyte cardiac electrophysiology ventricular myocyte
Units checked, curated. Some cmeta:id's added to variables to allow referencing by PCEnv session file
This model has had a repeating current stimulus protocol added to allow it to simulate trains of action potentials. This model is known to run in PCEnv and produce the correct output.

Component membrane
  values: V = -84.3801 millivolt, R = 8314 joule per kilomole kelvin, T = 310 kelvin, F = 96484.6 coulomb per mole, C = 1 microF per cm2, stim_start = 100 millisecond, stim_end = 9e+06 millisecond, stim_period = 1000 millisecond, stim_duration = 2 millisecond, stim_amplitude = -25.5 microA per cm2
  I_stim = {stim_amplitude if time >= stim_start and time <= stim_end and time - stim_start - floor((time - stim_start) / stim_period) * stim_period <= stim_duration; otherwise 0}
  d(V)/dtime = (-1) / C * (I_stim + i_Na + i_si + i_K + i_K1 + i_Kp + i_b)
Component fast_sodium_current
  values: g_Na = 23 milliS per cm2
  E_Na = R * T / F * ln(Nao / Nai)
  i_Na = g_Na * m^3 * h * j * (V - E_Na)
Component fast_sodium_current_m_gate
  values: m = 0.00171338
  alpha_m = 0.32 * (V + 47.13) / (1 - exp((-0.1) * (V + 47.13)))
  beta_m = 0.08 * exp((-V) / 11)
  d(m)/dtime = alpha_m * (1 - m) - beta_m * m
Component fast_sodium_current_h_gate
  values: h = 0.982661
  alpha_h = {0.135 * exp((80 + V) / (-6.8)) if V < -40; otherwise 0}
  beta_h = {3.56 * exp(0.079 * V) + 310000 * exp(0.35 * V) if V < -40; otherwise 1 / (0.13 * (1 + exp((V + 10.66) / (-11.1))))}
  d(h)/dtime = alpha_h * (1 - h) - beta_h * h
Component fast_sodium_current_j_gate
  values: j = 0.989108
  alpha_j = {((-127140) * exp(0.2444 * V) - 3.474e-05 * exp((-0.04391) * V)) * (V + 37.78) / (1 + exp(0.311 * (V + 79.23))) if V < -40; otherwise 0}
  beta_j = {0.1212 * exp((-0.01052) * V) / (1 + exp((-0.1378) * (V + 40.14))) if V < -40; otherwise 0.3 * exp((-2.535e-07) * V) / (1 + exp((-0.1) * (V + 32)))}
  d(j)/dtime = alpha_j * (1 - j) - beta_j * j
Component slow_inward_current
  E_si = 7.7 - 13.0287 * ln(Cai / 1)
  i_si = 0.09 * d * f * (V - E_si)
Component slow_inward_current_d_gate
  values: d = 0.00302126
  alpha_d = 0.095 * exp((-0.01) * (V - 5)) / (1 + exp((-0.072) * (V - 5)))
  beta_d = 0.07 * exp((-0.017) * (V + 44)) / (1 + exp(0.05 * (V + 44)))
  d(d)/dtime = alpha_d * (1 - d) - beta_d * d
Component slow_inward_current_f_gate
  values: f = 0.999968
  alpha_f = 0.012 * exp((-0.008) * (V + 28)) / (1 + exp(0.15 * (V + 28)))
  beta_f = 0.0065 * exp((-0.02) * (V + 30)) / (1 + exp((-0.2) * (V + 30)))
  d(f)/dtime = alpha_f * (1 - f) - beta_f * f
Component time_dependent_potassium_current
  values: PR_NaK = 0.01833
  g_K = 0.282 * sqrt(Ko / 5.4)
  E_K = R * T / F * ln((Ko + PR_NaK * Nao) / (Ki + PR_NaK * Nai))
  i_K = g_K * X * Xi * (V - E_K)
Component time_dependent_potassium_current_X_gate
  values: X = 0.0417603
  alpha_X = 0.0005 * exp(0.083 * (V + 50)) / (1 + exp(0.057 * (V + 50)))
  beta_X = 0.0013 * exp((-0.06) * (V + 20)) / (1 + exp((-0.04) * (V + 20)))
  d(X)/dtime = alpha_X * (1 - X) - beta_X * X
Component time_dependent_potassium_current_Xi_gate
  Xi = {2.837 * (exp(0.04 * (V + 77)) - 1) / ((V + 77) * exp(0.04 * (V + 35))) if V > -100; otherwise 1}
Component time_independent_potassium_current
  g_K1 = 0.6047 * sqrt(Ko / 5.4)
  E_K1 = R * T / F * ln(Ko / Ki)
  i_K1 = g_K1 * K1_infinity * (V - E_K1)
Component time_independent_potassium_current_K1_gate
  alpha_K1 = 1.02 / (1 + exp(0.2385 * (V - E_K1 - 59.215)))
  beta_K1 = (0.49124 * exp(0.08032 * (V + 5.476 - E_K1)) + 1 * exp(0.06175 * (V - (E_K1 + 594.31)))) / (1 + exp((-0.5143) * (V - E_K1 + 4.753)))
  K1_infinity = alpha_K1 / (alpha_K1 + beta_K1)
Component plateau_potassium_current
  values: g_Kp = 0.0183 milliS per cm2
  E_Kp = E_K1
  Kp = 1 / (1 + exp((7.488 - V) / 5.98))
  i_Kp = g_Kp * Kp * (V - E_Kp)
Component background_current
  values: E_b = -59.87 millivolt, g_b = 0.03921 milliS per cm2
  i_b = g_b * (V - E_b)
Component ionic_concentrations
  values: Nao = 140 millimolar, Nai = 18 millimolar, Ki = 145 millimolar, Ko = 5.4 millimolar
Component intracellular_calcium_concentration
  values: Cai = 0.000179488 millimolar
  d(Cai)/dtime = (-0.0001) / 1 * i_si + 0.07 * (0.0001 - Cai)